SpmM1, SAM-dependent O-methyltransferase (MITE MITE0000544; uniprot A0A1W7CT57, genpept ARQ67912.1)

Cofactors: SAM
Carboxyl O-methyltransferase. Methylates the two carboxylic acid groups of 6′,6″-dichloro-chromopyrrolic acid in two sequential steps, via demethyl-lynamicin D, to give lynamicin D. The methyl esters are required for spiro-ring formation in spiroindimicin biosynthesis.

Reaction 1: methylation. O-methylation of the C-2 carboxylic acid of 6′,6″-dichloro-chromopyrrolic acid to give demethyl-lynamicin D
  O=C(O)c1[nH]c(C(=O)O)c(-c2c[nH]c3ccc(Cl)cc23)c1-c1c[nH]c2ccc(Cl)cc12 => COC(=O)c1[nH]c(C(=O)O)c(-c2c[nH]c3ccc(Cl)cc23)c1-c1c[nH]c2ccc(Cl)cc12 (demethyl-lynamicin D; the product is methylated again at the second carboxylic acid to give lynamicin D) [intermediate]
  reaction SMARTS: [#8H:1]-[#6:2](=[#8:3])-[c:4]1[nH:5][c:6](-[#6:7](=[#8:8])-[#8H:9])[c:10][c:11]1>>[#6]-[#8:1]-[#6:2](=[#8:3])-[c:4]1[nH:5][c:6](-[#6:7](=[#8:8])-[#8H:9])[c:10][c:11]1
  evidence: In vitro assay, Knock-out studies; doi:10.1021/acs.orglett.5c01012
Reaction 2: methylation. O-methylation of the remaining carboxylic acid of demethyl-lynamicin D to give lynamicin D
  COC(=O)c1[nH]c(C(=O)O)c(-c2c[nH]c3ccc(Cl)cc23)c1-c1c[nH]c2ccc(Cl)cc12 => COC(=O)c1[nH]c(C(=O)OC)c(-c2c[nH]c3ccc(Cl)cc23)c1-c1c[nH]c2ccc(Cl)cc12 (lynamicin D is an intermediate in spiroindimicin biosynthesis) [intermediate]
  reaction SMARTS: [#8H:1]-[#6:2](=[#8:3])-[c:4]1[nH:5][c:6](-[#6:7](=[#8:8])-[#8:9]-[#6H3:12])[c:10][c:11]1>>[#6]-[#8:1]-[#6:2](=[#8:3])-[c:4]1[nH:5][c:6](-[#6:7](=[#8:8])-[#8:9]-[#6H3:12])[c:10][c:11]1
  evidence: In vitro assay; doi:10.1021/acs.orglett.5c01012

References: doi:10.1021/acs.orglett.5c01012